Organism: Helicobacter hepaticus (strain ATCC 51449 / 3B1)

Member: Phosphatidylglycerol--prolipoprotein diacylglyceryl transferase, gene lgt (HH_0510), UniProt Q7VIU4, EC 2.5.1.145
  L-cysteinyl-[prolipoprotein] + a 1,2-diacyl-sn-glycero-3-phospho-(1'-sn-glycerol) = an S-1,2-diacyl-sn-glyceryl-L-cysteinyl-[prolipoprotein] + sn-glycerol 1-phosphate + H(+) [RHEA:56712]
  Location: Cell inner membrane; Multi-pass membrane protein
  Function: Catalyzes the transfer of the diacylglyceryl group from phosphatidylglycerol to the sulfhydryl group of the N-terminal cysteine of a prolipoprotein, the first step in the formation of mature lipoproteins.
  Evidence for the pathway: by sequence model

Pathway: lipoprotein biosynthesis (diacylglyceryl transfer) (protein modification) in Helicobacter hepaticus (strain ATCC 51449 / 3B1).
